A drug

Properties
- Formula: C5H7N3
- Exact mass: 109.0640
- Mol weight: 109.13

Efficacy
- Autoimmune disease treatment, Potassium channel blocker

Diseases
- Lambert-Eaton myasthenic syndrome

Metabolism
- Enzyme: NAT

Class
- Metabolizing enzyme substrate
- DG02928  NAT substrate

Name of this drug: Amifampridine (USAN/INN)
KEGG drug D10228
Also called: Ruzurgi (TN)

Classification
- Anatomical Therapeutic Chemical (ATC) classification > N NERVOUS SYSTEM > N07 OTHER NERVOUS SYSTEM DRUGS > N07X OTHER NERVOUS SYSTEM DRUGS > N07XX Other nervous system drugs > N07XX05 Amifampridine
- USP drug classification > Central Nervous System Agents > Central Nervous System, Other > Amifampridine
- Drug groups > Metabolizing enzyme substrate > DG02928  NAT substrate > DG02003  Amifampridine
- Target-based classification of drugs > Ion channels > Voltage-gated ion channels > Potassium channels > KCNA
- Target-based classification of drugs > Ion channels > Voltage-gated ion channels > Potassium channels > KCNB
- Target-based classification of drugs > Ion channels > Voltage-gated ion channels > Potassium channels > KCNC
- Target-based classification of drugs > Ion channels > Voltage-gated ion channels > Potassium channels > KCND
- Drug metabolizing enzymes and transporters [br08309.html] > Drug metabolizing enzymes

Comment
- Symptomatic treatment of Lambert-Eaton myasthenic syndrome (LEMS) in adults
- ATC code: N07XX05
- Chemical structure group: DG02003
- Product (DG02003): D10689<JP/US>

Cross-references
- CAS: 54-96-6
- PubChem: 163312259
- PDB-CCD: L89[PDBj]
